TGFB induced signaling crosstalk network converges to SNAIL1
Pathway crosstalk enables cells to interpret TGF-β duration. Jingyu Zhang, et al. NPJ Syst Biol Appl. 2018;4:18. PMC5972147, Fig. 1

TGF-β induced signaling crosstalk network converges to SNAIL1. Reconstructed literature-based pathway crosstalk for TGF-β induced SNAIL1 expression. The node “others” refer remaining SNAIL1 activation pathways that have minor contributions to the time window under study and thus are not explicitly treated

Automatic matches of the figure's words to Homo sapiens gene names (unchecked): SNAI1, GSK3B, TGFB3, GLI1, GSK3A, TGFB2, TGFB1
